# ABC_SUPERFAMILY_ATH_SUBFAMILY

Organism: Arabidopsis thaliana
Source: PlantGSEA

ABC Superfamily ,ATH subfamily

Genes (16):
ABCA6 ATH13 ABCA2 ABCA7 ABC1 ABCA12 ATATH8 ABCA4 ABCA5 ATH9 ABCA11 ABCA8 ABCB29 ABCA10 ABCA9 ABCA3

Collection: other
